Pathway figure: A model on how BLM complex promotes FANCM recruitment to stalled forks and replication traverse of ICLs
Paper: Bloom syndrome complex promotes FANCM recruitment to stalled replication forks and facilitates both repair and traverse of DNA interstrand crosslinks. Chen Ling, et al. Cell Discov. 2016;2:16047. PMC5167996, F7
Candidate Homo sapiens genes, from OCR of the figure and alias matching: FANCM, ATR, BLM

Caption: A model on how BLM complex promotes FANCM recruitment to stalled forks and replication traverse of ICLs. A cartoon illustrates that the recruitment of FANCM to stalled forks is an event downstream of ATR but upstream of both FA repair pathway or the replication traverse pathway to repair or traverse ICLs. Two different scenarios when replication forks collide with ICLs (single fork-stalling and double-folk stalling) [] are shown. The stalled single forks can continue past ICLs in the FANCM-dependent traverse pathway [], whereas the stalled double-forks can initiate Fanconi anemia pathway to repair the ICLs []. BLM complex can act at multiple steps in the two pathways. It may enhance FANCM hyperphosphorylation (step 1) by direct protein–protein interactions. Alternatively, it may promote FANCM recruitment to stalled forks using its DNA binding and helicase activity (step 2). Moreover, it may stimulate the downstream traverse reaction using BLM helicase activity (step 3). FANCM is required for recruitment of FA core complex (marked by FANCA) and BLM to stalled forks []. Because FANCM, BLM and FA core complex form a highly stable multi-subunit complex [, , , , ], they may be co-recruited to stalled forks. Their recruitment depends on DNA translocase activity of FANCM and helicase activity of BLM, which may explain the observation that FANCM and BLM mutually depend on each other for their recruitment [] (this study), and FA core complex depends on FANCM for its recruitment []. ‘D2-I’ refers to the FANCD2–FANCI complex, which is monoubiquitinated by the FA core complex in response to replication stress. The ubiquitination is marked by ‘Ub’, hyperphosphorylation is marked by ‘P’. FA, Fanconi anemia; ICL, interstrand crosslink; MMC, mitomycin C.
